EC 1.14.14.98, protopine 6-monooxygenase (SABIO-RK enzyme)
Class: Oxidoreductases > Acting on paired donors with incorporation of molecular oxygen > With reduced flavin or flavoprotein as one donor, and incorporation of one atom of oxygen

Reactions measured:
- H+ + NADPH + O2 + Protopine <-> H2O + NADP+ + 6-Hydroxyprotopine
- H+ + NADPH + O2 + Allocryptopine <-> H2O + NADP+ + 6-Hydroxy-allocryptopine